Ortholog: toxin YobL
KEGG ortholog K21487
Symbol: yobL
EC: 3.1.-.-

Functional classification
* KEGG Orthology (KO) > Brite Hierarchies > Protein families: signaling and cellular processes > Prokaryotic defense system
* Prokaryotic defense system > Toxin-antitoxin system (TA system) > Type II TA system > YobL-YobK

Genes in model organisms
* Bacillus subtilis subsp. subtilis 168: yobL

Cross-references
* COG: COG5444

References
* Holberger LE et al. A novel family of toxin/antitoxin proteins in Bacillus species. FEBS Lett 586:132-6 (2012) doi:10.1016/j.febslet.2011.12.020
